7-cyano-7-deazaguanine biosynthesis in Burkholderia pseudomallei (strain 668)

Class: Purine metabolism

Member: 7-cyano-7-deazaguanine synthase, gene queC (BURPS668_0161), UniProt A3N4E3, EC 6.3.4.20
  7-carboxy-7-carbaguanine + NH4(+) + 2 ATP => 7-cyano-7-carbaguanine + 2 AMP + 2 diphosphate + 2 H(+) [RHEA:27982]
  7-carboxy-7-carbaguanine + ATP + H(+) => 7-carboxyadenylyl-7-carbaguanine + diphosphate [RHEA:85175]
  7-carboxyadenylyl-7-carbaguanine + NH4(+) => 7-amido-7-carbaguanine + AMP + 2 H(+) [RHEA:85179]
  7-amido-7-carbaguanine + ATP => 7-iminomethyladenylyl-7-carbaguanine + diphosphate [RHEA:85183]
  7-iminomethyladenylyl-7-carbaguanine => 7-cyano-7-carbaguanine + AMP + H(+) [RHEA:85187]
  Cofactors: Zn(2+)
  Evidence for the pathway: by sequence model
